Relations of Homo sapiens BLTP3B in Comparative Toxicogenomics Database, through Pathway Commons
Gene-to-gene relations here were derived automatically, often by joining two papers through a shared chemical. They need not mean that one gene acts on the other.

BLTP3B has its state changed by AQP7 [PMID 11972053, 32406909]; AQP9 [PMID 11972053, 19341753, 32406909]; AS3MT [PMID 28537708, 32406909]; CTSL [PMID 23968587, 32406909]; GSTO1 [PMID 16930657, 32406909]; PNP [PMID 12928150, 19248796, 32406909]; SLCO1B1 [PMID 16479312, 32406909].
BLTP3B is affected by (+)-catechin [PMID 24763279]; FR900359 [PMID 37730182]; Lactic Acid [PMID 30851411]; N(alpha)-methyl-L-tryptophan [PMID 31054353]; Resveratrol [PMID 23557933]; Selenium [PMID 19244175]; Vitamin E [PMID 19244175]; arsenite(3-) [PMID 32406909]; benzo[a]pyrene [PMID 27901495]; bisphenol A [PMID 31601247]; caffeine [PMID 35688186]; cyclosporin A [PMID 25562108]; gold molecular entity [PMID 34973136]; lead(0) [PMID 19921347]; perfluorooctane-1-sulfonic acid [PMID 27153767]; tungsten molecular entity [PMID 28666766]; valproic acid [PMID 23179753, 25979313].
BLTP3B is in a complex with G3BP1.